Disease: Craniotubular dysplasia, Ikegawa type
KEGG disease H02558
Category: Congenital malformation

Craniotubular dysplasia, Ikegawa type (CTDI) is a sclerosing bone disorder characterized by childhood-onset short-limbed short stature and head deformities. It has been reported that deficiency of TMEM53 causes CTDI by dysregulation of BMP-SMAD signaling.

[Genes]
  TMEM53 (transmembrane protein 53)

[Classification]
  Human diseases in ICD-11 classification > 20 Developmental anomalies > Multiple developmental anomalies or syndromes > LD24  Syndromes with skeletal anomalies as a major feature

[Cross-references]
  ICD-11: LD24.2Y
  OMIM: 619727

[References]
  Guo L et al. Deficiency of TMEM53 causes a previously unknown sclerosing bone disorder by dysregulation of BMP-SMAD signaling. Nat Commun 12:2046 (2021) doi:10.1038/s41467-021-22340-8
